Pathway figure: Changes in mitochondrial quality control following IR
Paper: The interplay between DNA damage response and mitochondrial dysfunction in radiotherapy. Shuhua Yang, et al. Front Oncol. 2025;15(NA). PMC12580142, F1
Candidate Homo sapiens genes, from OCR of the figure and alias matching: NRF1, MTOR, OPA1, TFAM, AN

Caption: Changes in mitochondrial quality control following IR. (A) Mitochondrial biogenesis requires the synchronized regulation of mtDNA and nuclear genome. Nuclear-encoded factors specifically mediate mtDNA replication and transcription, with PGC-1α and Nrfs regulating the transcription of most of these genes. Following mTOR signaling-mediated translation, they enter the mitochondria via the TOM complex with the assistance of molecular chaperones for further folding and assembly. (B) Mitophagy selectively eliminates mitochondria through ubiquitin-mediated pathway or receptor-mediated pathway. Under mild stress conditions, moderate mitophagy supports cell survival by clearing dysfunctional mitochondria. Conversely, under severe stress conditions, excessive activation or non-selective mitophagy promotes cell death. (C) Mitochondrial fission is mediated by the Drp1 protein and its receptors (such as MFF, Mid49/51), which promote membrane constriction through oligomerization. Fusion is coordinated by Mfn1/2 and OPA1, maintaining functional integrity through content exchange. IR disrupts mitochondrial dynamics by Drp1 (Ser 616/Ser 637) phosphorylation and MFN downregulation, leading to fragmentation of mitochondria
